Nox1/4 dual inhibitor GKT137831 or Nox4 knockdown inhibits Angiotensin-II-induced adult mouse cardiac fibroblast proliferation and migration. AT1 physically associates with Nox4
The Nox1/4 dual inhibitor GKT137831 or Nox4 knockdown inhibits Angiotensin-II-induced adult mouse cardiac fibroblast proliferation and migration. AT1 physically associates with Nox4. Naveen K. Somanna, et al. J Cell Physiol. ;231(5):1130-1141. PMC5237386, F9

Double arrow denotes AT1/Nox4 physical association. Arrowheads denote interventions used in delineating the signaling pathway. Arrows in blue show amplification in IL-18’s pro-mitogenic and pro-migratory effects in cardiac fibroblasts. The Nox1/Nox4 dual inhibitor GKT137831 attenuates not only AT1/Nox4 interaction, but also Ang-II-induced proinflammatory, pro-mitogenic and pro-migratory effects.

Candidate Homo sapiens genes, from OCR of the figure and alias matching: SLC33A1, FOSB, IL18, NFKB1, FOSL1, FOSL2, NOX4, MMP9, JUN, JUND, FOS, JUNB
